dTDP-L-2-deoxyfucose (cpd19899) in ModelSEED biochemistry

formula C16H24N2O14P2, charge -2, mass 532.0; SMILES Cc1cn([C@H]2C[C@H](O)[C@@H](COP(=O)([O-])OP(=O)([O-])O[C@@H]3C[C@H](O)[C@H](O)[C@H](C)O3)O2)c(=O)[nH]c1=O; InChIKey GLUZBIYLBPDBPE-QUTCXQLSSA-L

Synonyms: dTDP-2-deoxy-beta-L-fucose

KEGG C18636; MetaCyc CPD-15770; ChEBI 78302

Consumed in:
- Aclacinomycin T + dTDP-L-2-deoxyfucose <=> H+ + dTDP + Aclacinomycin S (rxn16173, EC 2.4.1.-, 2.4.1.327)
- Aclacinomycin S + dTDP-L-2-deoxyfucose <=> H+ + dTDP + 2-deoxy-alpha-L-fucosylaclacinomycin S (rxn51416)